# polyphosphate kinase
KEGG ortholog K22468
Symbol: ppk2
EC: 2.7.4.34

Pathways:
Oxidative phosphorylation (map00190)
RNA degradation (map03018)

Functional classification:
KEGG Orthology (KO) > Brite Hierarchies > Protein families: genetic information processing > Messenger RNA biogenesis
Enzymes > 2. Transferases > 2.7  Transferring phosphorus-containing groups > 2.7.4  Phosphotransferases with a phosphate group as acceptor > 2.7.4.34  GDP-polyphosphate phosphotransferase
Messenger RNA biogenesis > Prokaryotic type > Bacterial mRNA degradation factors > Other RNA degradation factors > Others

Genes in model organisms:
Mycobacterium tuberculosis H37Rv: ppk2
Pseudomonas aeruginosa PAO1: PA0141, PA2428

Cross-references:
COG: COG2326

References:
Lindner SN et al. NCgl2620 encodes a class II polyphosphate kinase in Corynebacterium glutamicum. Appl Environ Microbiol 73:5026-33 (2007) doi:10.1128/AEM.00600-07
Zhang H et al. A polyphosphate kinase (PPK2) widely conserved in bacteria. Proc Natl Acad Sci U S A 99:16678-83 (2002) doi:10.1073/pnas.262655199
